pleca (ZFIN:ZDB-GENE-030131-8984)
Organism: Danio rerio
Type: Gene Ontology causal activity model

Annotated activities:
- pleca acts causally upstream of or within locomotory behavior [mutant phenotype: PMID 25866181]
- pleca acts causally upstream of or within skeletal muscle tissue development [mutant phenotype: PMID 25866181]